A drug group

This drug group is Moxaverine.
KEGG drug group DG00045

Members
* D07089  Moxaverine (INN)
* D08238  Moxaverine hydrochloride

Comment
* ATC code: A03AD30
